Enzyme: DAPK2 (death associated protein kinase 2)
Species: Homo sapiens
Database: iPTMnet

Substrates (phosphorylation sites) (3):
- MYL9 (myosin light chain 9): S20 (UniProt); PMID 11942626
- RPTOR (regulatory associated protein of MTOR complex 1): S721 (RLIMS-P); PMID 25361081
- DAPK2 (death associated protein kinase 2): S318 (HPRD); S318 (neXtProt); S318 (SIGNOR); S318 (UniProt); PMID 11230133
